A drug

[Properties]
Formula: C22H25ClN2O4S. C4H4O4
Exact mass: 564.1333
Mol weight: 565.03

[Efficacy]
Antiarrhythmic, Antihypertensive, Calcium channel blocker

[Targets]
CACNA1-L

[Pathways of the targets]
Calcium signaling pathway (hsa04020)
Cardiac muscle contraction (hsa04260)
Adrenergic signaling in cardiomyocytes (hsa04261)
Vascular smooth muscle contraction (hsa04270)

[Interactions]
Drug interaction

[Class]
Cardiovascular agent
DG01575  Calcium channel blocker

This drug is Clentiazem maleate (JAN/USAN).
KEGG drug D03536

[Classification]
Drug groups > Cardiovascular agent > DG01575  Calcium channel blocker
Target-based classification of drugs > Ion channels > Voltage-gated ion channels > Calcium channels > CACNA1-L

[Comment]
Diltiazem derivative (benzodiazepines)

[Cross-references]
CAS: 96128-92-6
PubChem: 47205847
LigandBox: D03536
J-GLOBAL: J306.610J
